Regulon: OhrR regulon
Species: Geobacillus kaustophilus HTA426
Database: RegPrecise 3
Biological process: Peroxide stress response
Effector: tert-Butyl hydroperoxide; Diamide; Cumene hydroperoxide; Hydrogen peroxide
Regulator family: MarR
Regulator locus tag: GK1864
Regulog: OhrR - Bacillales
Regulator type: Transcription factor
Regulation mode: repressor
Size: 1 genes in 1 operons
Method: comparative genomics reconstruction; positions are relative to the first gene's start codon

Regulated operons:
Operon ohrA
  Site: TTAATTGTGTGCAATTTA at -41 (score 6.1)
  ohrA (GK1863): Organic hydroperoxide resistance protein
